The Calcium-dependent Chloride Channel (Ca-ClC) Family (TC 1.A.17) (part 2 of 3)

Transporter Classification Database family. Class 1: Channels/Pores; subclass 1.A: α-Type Channels. Superfamily: Anoctamin Superfamily. 114 transport systems.

1.A.17.1.22  Subdued, a calcium-activated chloride channel of 1075 aas. Functions in conjunction with the thermo-TRPs in thermal nociception. Subdued channels may amplify the nociceptive neuronal firing that is initiated by thermo-TRP channels in response to thermal stimuli (Jang et al. 2015). It may also act on phospholipids to transport or hydrolyze them (Le et al. 2019).
  Example: Subdued of Drosophila melanogaster
  Substrates: chloride, phospholipid
  Protein: subdued (Q9VDV4) - Anoctamin - Drosophila melanogaster (Fruit fly) - 8 TMS - Membrane / Multi-pass membrane protein

1.A.17.1.23  ANO-like protein of 921 aas and 9 predicted TMSs.
  Example: ANO-L family protein of Strongylocentrotus purpuratus (Purple sea urchin)
  Substrates: chloride
  Protein: Q1AP37 - Anoctamin - Strongylocentrotus purpuratus (Purple sea urchin) - 9 TMS - Membrane / Multi-pass membrane protein

1.A.17.1.24  Duplicated full length anoctamin of 2084 aas and an etimated 20 TMSs. The protein has two full length repeats, each of about 1000 aas with a ~500 aas hydrophilic domain followed by the first anoctamin domain, and then another 500 aa hydrophilic domain followed by the second anoctamin domain.
  Example: Dupicated anoctamin of Aphanomyces invadans
  Substrates: chloride
  Protein: xp_008873677 - Aphanomyces invadans

1.A.17.1.25  TMem16A or Anoctamin-1 (Ano1) Ca2+-activated anion (Cl-) channel of 960 aas and 10 TMSs. Its structure has been solved by cryoEM (Paulino et al. 2017). The protein shows a similar organization to the fungal nhTMEM16, except for changes at the site of catalysis. There, the conformation of transmembrane helices, constituting a membrane-spanning furrow that provides a path for lipids in scramblases, is replaced to form an enclosed aqueous pore that is largely shielded from the membrane (Paulino et al. 2017). It thus provides a pathway for anions such as Cl-. During activation, the binding of Ca2+ to a site located within the transmembrane domain, in the vicinity of the pore, alters the electrostatic properties of the ion conduction path and triggers a conformational rearrangement of an α-helix that comes into physical contact with the bound ligand, and thereby directly couples ligand binding and pore opening (Paulino et al. 2017). The E143A mutant showed reduced sensitivity to Ca2+ but not to high temperatures, whereas the E705V mutant exhibited reduced sensitivity to both Ca2+ and noxious heat (Choi et al. 2018). Loss of TMEM16A resulted in reduced nephron number and, subsequently, albuminuria and tubular damage (Schenk et al. 2018). mAno1 expression is regulated via alternative promoters, and its transcriptional variation results in variation of the N-terminal sequence of the Ano1 protein due to alternative translation initiation sites (Kamikawa et al. 2018). The Ca2+ gating mechanism of TMEM16A, involving a Ca2+-sensing element close to the anion pore, alters conduction and substrate selection. De Jesús-Pérez et al. 2022 studied the gating-permeant anion relationship using mouse TMEM16A, showing that the apparent Ca2+ sensitivity increases with highly permeant anions and SCN- mole fractions, likely by stabilizing bound Ca2+. Conversely, mutations in crucial gating elements, including the Ca2+-binding site 1,TMS 6, and the hydrophobic gate, impaired anion permeability and selectivity. Thus, there is a reciprocal rationship between gating and selectivity (De Jesús-Pérez et al. 2022). Propagation of pacemaker activity and peristaltic contractions in the mouse renal pelvis rely on Ca2+-activated Cl- Channels such as Ano1 and T-type Ca2+ channels (Grainger et al. 2022).
  Example: Ano1 of Mus musculus
  Substrates: inorganic anion
  Protein: Ano1 (Q8BHY3) - Anoctamin-1 - Mus musculus (Mouse) - 8 TMS - Cell membrane / Multi-pass membrane protein
  Structures: 5NL2, 5OYB, 5OYG, 6BGI, 6BGJ

1.A.17.1.26  Anoctamin-10 or TMEM16K of 660 aas and 9 or 10 TMSs. In the presence of Ca2+, TMEM16K directly binds Ca2+ to form a stable complex (Ishihara et al. 2016). In the absence of Ca2+, TMEM16K and TMEM16F (TC# 1.A.17.1.4) aggregate, suggesting that their structures are stabilized by Ca2+. Mutagenesis of acidic residues in TMEM16K's cytoplasmic and transmembrane regions identified five residues that are critical for binding Ca2+. These residues are well conserved between TMEM16F and 16K, and point mutations of these residues in TMEM16F reduced its ability to support Ca2+-dependent phospholipid scrambling (Ishihara et al. 2016). Phosphatidyl serine in the ER of mammalian cells is predominantly localized to the cytoplasmic leaflet, but TMEM16K directly or indirectly mediates Ca2+-dependent phospholipid scrambling (Tsuji et al. 2019). Ano10 plays roles in cell division, migration, apoptosis, cell signalling, and developmental processes (Chrysanthou et al. 2022). There is structural heterogeneity within the ion and lipid channel of TMEM16F (Ye et al. 2024). It coordinates organ morphogenesis in the urochordate notochord (Liang et al. 2024). In fact, anoctamin 10/TMEM16K coordinates organ morphogenesis across scales in the urochordate notochord (Liang et al. 2024).
  Example: TMEM16K of Homo sapiens
  Protein: ANO10 (Q9NW15) - Anoctamin-10 - Homo sapiens (Human) - 9 TMS - Cell membrane / Multi-pass membrane protein
  Structures: 5OC9, 6R65, 6R7X, 6R7Y, 6R7Z

1.A.17.1.27  Anoctamin 7, ANO7, or TMEM16G, of 933 aas and 10 TMSs. It has calcium-dependent phospholipid scramblase activity, scrambling phosphatidylserine, phosphatidylcholine and galactosylceramide, but it does not exhibit calcium-activated chloride channel (CaCC) activity. It may play a role in cell-cell interactions (Das et al. 2008). ANO7 is associated with aggressive prostate cancer (Kaikkonen et al. 2018). Insights into the topology and function of Ano7 have been described (Guo et al. 2021). Activation of calcium-activated chloride channels suppresses inherited seizure susceptibility in genetically epilepsy-prone rats (Thomas et al. 2022).
  Example: ANO7 of Homo sapiens
  Substrates: ion
  Protein: ANO7 (Q6IWH7) - Anoctamin-7 - Homo sapiens (Human) - 8 TMS - Cytoplasm

1.A.17.1.28  Anoctamin1, Ano1, TMEM16A of 979 aas and 10 TMSs. It is probably an anion (Cl-) cannel. Fertilization activates TMEM16A channels in X. laevis eggs and induces the earliest known event triggered by fertilization: the fast block to polyspermy (Wozniak et al. 2018).
  Example: Ano1 of Xenopus laivis
  Substrates: chloride, inorganic anion
  Protein: ano1.L (B5SVV6) - Anoctamin - Xenopus laevis (African clawed frog) - 9 TMS - Membrane / Multi-pass membrane protein

1.A.17.1.29  Anoctamin-4, ANO4, TMEM16D, of 955 aas and 10 putative TMSs. 68% identical to ANO3 (TC# 1.A.17.1.20). It has calcium-dependent phospholipid scramblase activity, scrambling phosphatidylserine, phosphatidylcholine and galactosylceramide, and it is a Ca2+-dependent non-selective cation channel (Reichhart et al. 2019). ANO4 is primarily expressed in the CNS and certain endocrine glands, and mutations affecting protein stability have been associated with various neuronal disorders (Reichhart et al. 2021). (E,E)-farnesol is a sesquiterpene acyclic alcohol produced by bacteria, protozoa, fungi, plants, and animals that has vasorelaxant activity (Batista et al. 2023).
  Example: ANO4 of Homo sapiens [.]
  Substrates: calcium(2+), 1,2-diacyl-sn-glycero-3-phosphocholine(1+), inorganic cation, N-acyl-beta-D-galactosylsphingosine, phosphatidyl-L-serine, phospholipid
  Protein: ANO4 (Q32M45) - Anoctamin-4 - Homo sapiens (Human) - 7 TMS - Cell membrane / Multi-pass membrane protein

1.A.17.1.30  Anoctamin-8, Ano8 or TMEM16H, of 1232 aas and 9 TMSs. It tethers the endoplasmic reticulum and plasma membrane for assembly of Ca2+ signaling complexes at the ER/PM compartment (Jha et al. 2019). ANO8 is a key tether in the formation of the ER/PM junctions that are essential for STIM1-STIM1 interaction and STIM1-Orai1 interaction and channel activation at a ER/PM PI(4,5)P2-rich compartment. Moreover, ANO8 assembles all core Ca2+ signaling proteins: Orai1, PMCA, STIM1, IP3 receptors, and SERCA2 at the ER/PM junctions to mediate a novel form of Orai1 channel inactivation by markedly facilitating SERCA2-mediated Ca2+ influx into the ER. This controls the efficiency of receptor-stimulated Ca2+ signaling, Ca2+ oscillations, and the duration of Orai1 activity to prevent Ca2+ toxicity (Jha et al. 2019).
  Example: Ano8 of Homo sapiens 1.A.17.2: The Anoctamin-like (ANO-L) Family [Eukaryota Metazoa]

1.A.17.1.31  Anoctamin 8, Ano8, of 1232 aas and ~ 8 or 9 TMSs. It may not exhibit calcium-activated chloride channel (CaCC) activity, but paclitaxel induces pyroptosis by inhibiting the volume‑sensitive chloride channel leucine‑rich repeat‑containing 8a in ovarian cancer cells (Yang et al. 2023).
  Example: Ano8 of Homo sapiens [.]
  Substrates: chloride
  Protein: ANO8 (Q9HCE9) - Anoctamin-8 - Homo sapiens (Human) - 7 TMS - Cell membrane / Multi-pass membrane protein

1.A.17.1.32  Anoctamin 1 of 1008 aas and 9 putative TMSs. Salinity and prolactin regulate anoctamin 1 in the model teleost, Fundulus heteroclitus (Breves et al. 2024).
  Example: Anoctamin 1 of Fundulus heteroclitus
  Substrates: inorganic ion
  Protein: JAR83522.1 - Anoctamin-1 - Fundulus heteroclitus - 8 TMS

1.A.17.1.33  
  Substrates: chloride
  Protein: XP_011485275.1

Subfamily 1.A.17.2: The Anoctamin-like (ANO-L) Family

1.A.17.2.1  DUF590 family protein
  Example: DUF590 protein of Dicyostelium discoideum (Q54BH1) [Slime molds]
  Protein: DDB_G0293626 (Q54BH1) - DUF590 family protein - Dictyostelium discoideum (Slime mold) - 8 TMS
  PMIDs: 15875012
  Pfam: PF04547

1.A.17.2.2  TMEM16 homologue of 701 aas.
  Example: TMEM16 homologue of Naegleria gruberi (Amoeba) [Heterolobosea]
  Protein: NAEGRDRAFT_70970 (D2VPS7) - Predicted protein - Naegleria gruberi (Amoeba) - 8 TMS

1.A.17.2.3  Anoctamin homologue of 689 aas
  Example: Anoctamin of Guillardia theta [Cryptophyta]
  Substrates: chloride
  Protein: GUITHDRAFT_132642 (L1K1F2) - Uncharacterized protein - Guillardia theta CCMP2712 - 7 TMS

1.A.17.2.4  DUF590 homologue of 487 aas
  Example: DUF590 homologue of Entamoeba nuttalli [Amoebozoa]
  Protein: K2GTP3 - Uncharacterized protein - Entamoeba nuttalli (strain P19) (Amoeba) - 8 TMS

1.A.17.2.5  DUF590 protein of 914 aas
  Example: DUF590 protein of Allomyces macrogynus
  Protein: KNE54626 - Allomyces macrogynus

1.A.17.2.6  Uncharacterized protein of 569 aas and 8 predicted TMSs.
  Example: UP of Dictyostelium fasciculatum (Slime mold)
  Protein: F4Q5A9 - DUF590 family protein - Dictyostelium fasciculatum (strain SH3) (Slime mold) - 8 TMS

Subfamily 1.A.17.3: The Calcium-permeable Stress-gated Cation Channel-like 1 (CSC-1) Family

1.A.17.3.1  Uncharacterized protein of 2464 aas and 11 TMSs. Contains a trypsin-like serine protease domain (residues 100 - 400), a rabaptin (chromosome segregation) domain (residues 900 - 1200), an anoctamin domain (residues 1500 - 2000) and an AAA ATPase-containing von Willebrand factor type A domain (residues 2200 - 2500).
  Example: UP of Thalassiosira pseudonana (Marine diatom) (Cyclotella nana) [Stramenopiles]
  Substrates: chloride
  Protein: B8BRN8 - Uncharacterized protein - Thalassiosira pseudonana (Marine diatom) - 9 TMS

1.A.17.3.2  Uncharacterized protein of 842 aas and 9 TMSs.
  Example: UP of Thalassiosira pseudonana (Marine diatom) (Cyclotella nana) [Stramenopiles]
  Protein: B8C2J8 - Uncharacterized protein - Thalassiosira pseudonana (Marine diatom) - 9 TMS

1.A.17.3.3  Uncharacterized protein of 835 aas and 9 TMSs.
  Example: UP of Phytophthora parasitica (Potato buckeye rot agent) [Stramenopiles]
  Protein: W2KVR5 - Uncharacterized protein - Phytophthora parasitica (Potato buckeye rot agent) - 9 TMS

1.A.17.3.4  Uncharacterized protein of 1231 aas and 9 TMSs
  Example: UP of Aureococcus anophagefferens (Harmful bloom alga) [Stramenopiles]
  Protein: AURANDRAFT_63003 (F0Y524) - Putative uncharacterized protein - Aureococcus anophagefferens (Harmful bloom alga) - 6 TMS

1.A.17.3.5  Uncharacterized protein of 945 aas and 8 TMSs
  Example: UP of Ectocarpus siliculosus (Brown alga) [Stramenopiles]
  Protein: D7FWV9 - Putative uncharacterized protein - Ectocarpus siliculosus (Brown alga) - 8 TMS

1.A.17.3.6  Uncharacterized protein of 1437 aas
  Example: UP of Emiliania huxleyi [Haptophyceae]
  Protein: R1C491 - Uncharacterized protein - Emiliania huxleyi CCMP1516 - 10 TMS

1.A.17.3.7  Uncharacterized protein of 1150 aas
  Example: UP of Capsaspora owczarzaki [Ichthyosporea]
  Protein: E9CBF5 - Uncharacterized protein - Capsaspora owczarzaki (strain ATCC 30864) - 10 TMS

1.A.17.3.8  DUF590/putative methyltransferase of 1221 aas and 10 TMSs.
  Example: DUF490 homologue of Oxytricha trifallax [Alveolata]
  Protein: J9IEP0 - tRNA (GuanineN(7))methyltransferase putative - Oxytricha trifallax - 10 TMS

1.A.17.3.9  DUF590 homologue of 1026 aas and 10 TMSs
  Example: DUF590 homologue of Paramecium tetraurelia (ciliate) [Alveolata]
  Protein: GSPATT00014135001 (A0D801) - Chromosome undetermined scaffold_40, whole genome shotgun sequence - Paramecium tetraurelia - 10 TMS

1.A.17.3.10  Uncharacterized protein of 1080 aas
  Example: UP of Ostreococcus lucimarinus [Plants]
  Protein: OSTLU_26149 (A4S3R7) - Uncharacterized protein - Ostreococcus lucimarinus (strain CCE9901) - 8 TMS

1.A.17.3.11  Anoctamin homologue of 1265 aas
  Example: Anoctamin homologue of Tetrahymena thermophila [Alveolata (ciiates)]
  Substrates: chloride
  Protein: TTHERM_01245600 (Q241C6) - Phage head-tail family protein, putative - Tetrahymena thermophila (strain SB210) - 6 TMS

1.A.17.3.12  Uncharacterized protein of 995 aas and 8 TMSs.
  Example: UP of Tetrahymena thermophila
  Protein: TTHERM_000101449 (W7XF35) - Transmembrane protein, putative - Tetrahymena thermophila (strain SB210) - 8 TMS

1.A.17.3.13  Uncharacterized protein of 10 TMSs in a 3 + 4 +3 arrangement
  Example: UP of Paramecium tetraurelia
  Protein: GSPATT00010451001 (A0CTV0) - Uncharacterized protein - Paramecium tetraurelia - 7 TMS

1.A.17.3.14  Uncharacterized protein of 888 aas and 10 TMSs in a 3 + 4 + 3 arrangement
  Example: UP of Paramecium tetraurelia
  Protein: GSPATT00010450001 (A0CTU9) - Uncharacterized protein - Paramecium tetraurelia - 8 TMS

1.A.17.3.15  Uncharacterized protein of 958 aas and 11 or 12 TMSs in a 3 or 4 + 5 +3 arrangement.
  Example: UP of Paramecium tetraurelia
  Protein: GSPATT00010452001 (A0CTV1) - Uncharacterized protein - Paramecium tetraurelia - 10 TMS

Subfamily 1.A.17.4: The Transmembrane Channel (TMC) Family

1.A.17.4.1  TMC2, like TMC1, plays a role in hearing and gravity detection (Kawashima et al., 2011). Required for normal function of cochlear hair cells, possibly as a Ca2+ channel (Kim and Fettiplace 2013). TMC1 and TMC2 are both components of hair cell transduction channels and contribute to permeation properties (Pan et al. 2013; Kawashima et al. 2014). Both TMC1 and 2 interact with Protocadherin 15 (Maeda et al. 2014). TMC1 and TMC2 are components of the stereocilia mechanoelectrical transduction channel complex (Kurima et al. 2015). While TMC2 is required for mechanotransduction in mature vestibular hair cells, its expression in the immature cochlea may be an evolutionary remnant (Corns et al. 2017). Transgenic Tmc2 expression preserves inner ear hair cells and vestibular function in mice lacking Tmc1 (Asai et al. 2018). Gentamicin and other antibiotics enter neonatal mouse hair cells predominantly through sensory mechanoelectrical transduction channels, Tmc1 and Tmc2 (Makabe et al. 2020). Human TMC1 and TMC2 are mechanically gated ion channels (Fu et al. 2025).
  Example: TMC2 of Mus musculus (Q8R4P4) [Animals]
  Substrates: calcium(2+)
  Protein: Tmc2 (Q8R4P4) - Transmembrane channel-like protein 2 - Mus musculus (Mouse) - 10 TMS - Membrane / Multi-pass membrane protein
  PMIDs: 11850618, 12812529
  Pfam: PF07810

1.A.17.4.2  Transmembrane channel-like protein-B, Tmc8 (EVER2). It occurs in the endoplasmic reticulum where it functions to release Ca2+ and Zn2+ and supresses Cl- currents (Sirianant et al. 2014). The functional variant, rs7208422 of the TMC8 gene, has been suggested to have a high impact on susceptibility to beta-papillomaviruses and their oncogenic potential and to also have an influence on alpha-type HPV-related disease (Stoehr et al. 2021).
  Example: Tmc8 of Mus musculus (Q7TN58) [Animals]
  Protein: Tmc8 (Q7TN58) - Transmembrane channel-like protein 8 - Mus musculus (Mouse) - 12 TMS - Endoplasmic reticulum membrane / Multi-pass membrane protein
  PMIDs: 12906855, 12812529, 16141072
  Pfam: PF07810

1.A.17.4.3  Hypothetical protein, HP
  Example: HP of Salpingoeca sp. (F2U2C0) [Choanoflagellida]
  Protein: PTSG_02485 (F2U2C0) - Putative uncharacterized protein - Salpingoeca sp. (strain ATCC 50818) - 8 TMS
  Pfam: PF07810

1.A.17.4.4  Hypothetical protein, HP
  Example: HP of Capsaspora owczarzaki (E9C7I1) [Ichthyosporea]
  Protein: E9C7I1 - Predicted protein - Capsaspora owczarzaki (strain ATCC 30864) - 8 TMS
  Pfam: PF07810

1.A.17.4.5  Transmembrane channel-like protein 7, TMC7
  Example: TMC7 of Acromyrmex echinatior (F4X8H9) [Animals]
  Protein: F4X8H9 - Transmembrane channel-like protein 7 - Acromyrmex echinatior (Panamanian leafcutter ant) - 9 TMS
  PMIDs: 21719571
  Pfam: PF07810

1.A.17.4.6  Transmembrane channel-like protein-1, Tmc1. Also called Transmembrane cochlear-expressed protein-1, Beethoven protein and deafness protein. Required for normal function of cochlear hair cells, possibly as a Na+/K+/Ca2+ channel (Kim and Fettiplace 2013). TMC1 and TMC2 are both components of hair cell transduction channels and contribute to permeation properties (Pan et al. 2013; Kawashima et al. 2014). Channel activity has been demonstrated for the C. elegans orthologue, and the mouse Tmc1. The C. elegans Tmc1 is probably a Na+-activated Na+-selective mechanosensor. The C. elegans Tmc2 may be a Na+/K+ channel. The mouse Tmc1 is functional and replaces Tmc2 when expressed in C. elegans (WR Schafer, personal communication). Ca2+ currents are blocked by the peptide toxin GsMTx-4 (Beurg et al. 2014). Tmc1 and Tmc2, expressed in cochlear and vestibular hair cells, are required for hair cell mechanoelectric transduction (Nakanishi et al. 2014); mutations disrupt mechanoelectric transduction and are a cause of autosomal dominant and recessive forms of nonsyndromic hearing loss (Gao et al. 2015). Using the mutant mouse model (Tmc1; Beethoven) for progressive hearing loss in humans (DFNA36) this mutation has been shown to affect the MET channel pore, reducing its Ca2+ permeability and its affinity for the permeant blocker, dihydrostreptomycin (Corns et al. 2016). Evidence for TMC1 being the hair cell mechanosensitive channel has been evaluated (Fettiplace 2016). The human orthologue (UniProt acc # Q8TDI8) is 96% identical. Mouse LHFPL5 ((HMGIC fusion partner-like protein 5) co-expresses with TMC1 in auditory hair cells (Li et al. 2019). A region within the N-terminus of mouse TMC1 (residues 138 - 168) precludes trafficking from an intracellular location to the plasma membrane (Soler et al. 2019). TMC1 is an essential component of a leak channel that modulates tonotopy and excitability of mouse auditory hair cells (Liu et al. 2019). VRISPER/Cas has been used to correct defects that result in hereditary hearing loss (Farooq et al. 2020). Repair of Tmc1 via genetic engineering in vivo restored inner hair cell sensory transduction and hair cell morphology and transiently rescued low-frequency hearing (Yeh et al. 2020). TMC1 forms a mechano-electrical transduction channel, which transduces mechanical stimuli into electrical signals at the top of stereocilia of hair cells in the inner ear. Yamaguchi et al. 2023 found that the cytosolic N-terminal region of heterologously-expressed mouse TMC1 (mTMC1) was localized in nuclei of a small population of the transfected HEK293 cells. This raised the possibility that the N-terminal region of heterologously-expressed mTMC1 was cleaved and transported into the nucleus (Yamaguchi et al. 2023). Both Tmc1 and Tmc2 may be mechano-transduction ion channels in ear hair cells (Fu et al. 2025).
  Example: Tmc1 of Mus musculus [Animals]
  Substrates: calcium(2+), sodium(1+), potassium(1+)
  Protein: Tmc1 (Q8R4P5) - Transmembrane channel-like protein 1 - Mus musculus (Mouse) - 10 TMS - Membrane / Multi-pass membrane protein

1.A.17.4.7  The sodium sensor/cation conductance channel activated by high extracellular Na+, Tmc-1 (Tmc1) (Chatzigeorgiou et al. 2013). It functions in salt taste chemosensation and salt avoidance and is an ionotropic sensory receptor. Wang et al. 2016 showed that C. elegans TMC-1 mediates nociceptor responses to high pH, not sodium, allowing the nematode to avoid strongly alkaline environments in which most animals cannot survive (Spalthoff and Göpfert 2016). TMC-1 and TMC-2 are required for normal egg laying in C. elegans. Mutations in these proteins cause membrane hyperpolarization and disrupt the rhythmic calcium activities in both neurons and muscles involved in egg laying. Mechanistically, TMC proteins enhance membrane depolarization through background leak currents, and ectopic expression of both C. elegans and mammalian TMC proteins results in membrane depolarization (Yue et al. 2018). TMC-1 is necessary for sodium attraction, but not aversion in the nematode. Dao et al. 2020 showed that TMC-1 contributes to the nematode's lithium induced attraction behavior, but not potassium or magnesium attraction, thus clarifying the specificity of the response. In addition, they found that sodium conditioned aversion is dependent on TMC-1 and disrupts both sodium- and lithium-induced attraction (Dao et al. 2020). The C. elegans Tmc-1 is involved in egg-laying inhibition in response to harsh touch (Kaulich et al. 2021). The initial step in the sensory transduction pathway underpinning hearing and balance in mammals involves the conversion of force into the gating of a mechanosensory transduction channel. Jeong et al. 2022 reported the single-particle cryo-EM structure of TMC-1 from C. elegans. The two-fold symmetric complex is composed of two copies each of the pore-forming TMC-1 subunit, the calcium-binding protein CALM-1 and the transmembrane inner ear protein TMIE. CALM-1 (see TC# 8.A.82.1.1) makes contacts with the cytoplasmic face of the TMC-1 subunits, whereas the single-pass TMIE subunits (see TC# 8.A.116) reside on the periphery of the complex, poised like the handles of an accordion. A subset of complexes includes a single arrestin-like protein, arrestin domain protein (ARRD-6; see TC# 8.A.136.1.15), bound to a CALM-1 subunit. Single-particle reconstructions and molecular dynamics simulations showed how the mechanosensory transduction complex deforms the membrane bilayer to suggest roles for lipid-protein interactions in the mechanism by which mechanical force is transduced to ion channel gating (Jeong et al. 2022).
  Example: TMC-1 of Caenorhabditis elegans [Animals]
  Substrates: sodium(1+)
  Protein: tmc-1 (D3KZG3) - Transmembrane channel-like protein 1 - Caenorhabditis elegans - 8 TMS

1.A.17.4.8  Tmc2 channel of 1203 aas and 9 - 11 TMSs; functions in touch neurons as a mechanosensitive touch sensor (Chatzigeorgiou et al. 2013; WR Schafer, personal communication). May function as a Na+/K+ channel. TMC-1 and TMC-2 are required for normal egg laying in C. elegans. Mutations in these proteins cause membrane hyperpolarization and disrupt the rhythmic calcium activities in both neurons and muscles involved in egg laying. Mechanistically, TMC proteins enhance membrane depolarization through background leak currents, and ectopic expression of both C. elegans and mammalian TMC proteins results in membrane depolarization (Yue et al. 2018). The structure of the C. elegans TMC-2 complex suggests roles of lipid-mediated subunit contacts in mechanosensory transduction (Clark et al. 2023). The complex is composed of two copies of the pore-forming TMC-2 subunit, the calcium and integrin binding protein CALM-1 and the transmembrane inner ear protein TMIE. Comparison of the TMC-2 complex to the recently published cryo-EM structure of the C. elegans TMC-1 complex highlights conserved protein-lipid interactions, as well as a pi-helical structural motif in the pore-forming helices, that together suggest a mechanism for TMC-mediated mechanosensory transduction (Clark et al. 2024). TMC ion channels are expressed throughout the animal kingdom. Mammals express eight TMCs (mTMC1-8), two of which (mTMC1 and mTMC2) are subunits of mechanotransduction channels (Jiang et al. 2024). C. elegans expresses TMC-1 and TMC-2, which mediate mechanosensation, egg laying, and alkaline sensing. Association with accessory proteins tunes nematode TMC-1 to divergent sensory functions, and distinct TMC-1 domains enable touch and alkaline sensing. These domains are segregated in mammals between mTMC1 and mTMC3. Consistent with these findings, mammalian mTMC1 can mediate mechanosensation in nematodes, while mTMC3 can mediate alkaline sensation. Thus, sequence diversification and association with accessory proteins has led to the emergence of TMC protein complexes with diverse properties and physiological functions (Jiang et al. 2024). The structure of the Caenorhabditis elegans TMC-2 complex suggests roles of lipid-mediated subunit contacts in mechanosensory transduction (Clark et al. 2024).
  Example: Tmc2 of Caenorhabditis elegans [Animals]
  Substrates: sodium(1+), potassium(1+)
  Protein: tmc-2 (Q11069) - Transmembrane channel-like protein 2 - Caenorhabditis elegans - 10 TMS - Membrane / Multi-pass membrane protein

1.A.17.4.9  Tmc receptor/channel of 1932 aas and about 10 TMSs. Plays a role in Drosophila proprioception and the sensory control of larval locomotion (Guo et al. 2016). These Tmc channels may be activated by membrane curvature in dendrites that are exposed to strain, possibly explaining how different cellular systems rely on a common molecular pathway for mechanosensory responses (He et al. 2019).
  Example: Tmc of Drosophila melanogaster [Animals (fruit flies)]
  Protein: Tmc (M9NDN5) - Transmembrane channel-like protein - Drosophila melanogaster (Fruit fly) - 10 TMS

1.A.17.4.10  Transmembrane channel 6, TMC6/EVER1 of 805 aas. Mutations give rise to epidermodysplasia verruciformis (EV), a rare genodermatosis, characterized by increased sensitivity to infection by the beta-subtype of human papillomaviruses (beta-HPVs), causing persistent, tinea versicolor-like dermal lesions (Horton and Stokes 2014). Biallelic mutations in either TMC6 or TMC8 are detected in more than half of the cases of the pre-malignant skin disease epidermodysplasia verruciformis (EV) which together form a complex with CIB1 (TC# 8.A.82.1.9) (Wu et al. 2020).
  Example: TMC6 of Homo sapiens [Animal]
  Protein: TMC6 (Q7Z403) - Transmembrane channel-like protein 6 - Homo sapiens (Human) - 12 TMS - Endoplasmic reticulum membrane / Multi-pass membrane protein

1.A.17.4.11  Transmembrane channel 8, TMC8/EVER2/EVIN2 of 726 aas. Mutations give rise to epidermodysplasia verruciformis (EV), a rare genodermatosis characterized by increased sensitivity to infection by the beta-subtype of human papillomaviruses (beta-HPVs) as well as increased incidence of cancer, causing persistent, tinea versicolor-like dermal lesions (Horton and Stokes 2014). This is due to release of Zn2+ and Ca2+ from the endoplasmic reticulum (Sirianant et al. 2014). The channel-like domain has been identified (Miyauchi et al. 2016). It plays a role in several aspects of human pathophysiology, such as ion channel permeability, human papillomavirus infection and skin cancer (Lu et al. 2017). Biallelic mutations in either TMC6 or TMC8 are detected in more than half of the cases of the pre-malignant skin disease epidermodysplasia verruciformis (EV), which together form a complex with CIB1 (TC# 8.A.82.1.9) in lymphocytes (Wu et al. 2020). TMC8 is a prognostic immune-associated gene in head and neck squamous cancer (HNSC) cells (Lin et al. 2021).
  Example: TMC8 of Homo sapiens [Animals]
  Substrates: calcium(2+), zinc(2+)
  Protein: TMC8 (Q8IU68) - Transmembrane channel-like protein 8 - Homo sapiens (Human) - 10 TMS - Endoplasmic reticulum membrane / Multi-pass membrane protein

1.A.17.4.12  Transmembrane channel protein 3, Tmc3 of 1130 aas (Kurima et al. 2003; Beurg et al. 2014). LPS-inducible lncRNA TMC3-antisense-1 (AS1) negatively regulates the expression of IL-10 (Ye et al. 2020). In the brown planthopper, Nilaparvata lugens, TMCs is highly expressed in the female reproductive organ especially in the oviduct (Jia et al. 2020). RNAi-mediated silencing of Nltmc3 substantially decreased the egg-laying number and impaired ovary development.
  Example: Tmc3 of Mus musculus [Animals]
  Protein: Tmc3 (Q7TQ69) - Transmembrane channel-like protein 3 - Mus musculus (Mouse) - 11 TMS - Membrane / Multi-pass membrane protein